RHEA:35643: D-2-hydroxyacid dehydrogenase (NAD(+))

Enzyme classification: EC 1.1.1.345, D-2-hydroxyacid dehydrogenase (NAD(+))
Equation: a (2R)-2-hydroxycarboxylate + NAD(+) = a 2-oxocarboxylate + NADH + H(+)
Left side:
- a (2R)-2-hydroxycarboxylate [(2R)-2-hydroxy monocarboxylic acid anion]: CHEBI:58314; formula C2H2O3R, charge -1; SMILES [1*][C@@H](O)C(=O)[O-]
- NAD(+) [NAD(1−)]: CHEBI:57540; formula C21H26N7O14P2, charge -1; SMILES NC(=O)c1ccc[n+]([C@@H]2O[C@H](COP(=O)([O-])OP(=O)([O-])OC[C@H]3O[C@@H](n4cnc5c(N)ncnc54)[C@H](O)[C@@H]3O)[C@@H](O)[C@H]2O)c1
Right side:
- a 2-oxocarboxylate [2-oxo monocarboxylic acid anion]: CHEBI:35179; formula C2O3R, charge -1; SMILES [1*]C(=O)C(=O)[O-]
- NADH [NADH(2−)]: CHEBI:57945; formula C21H27N7O14P2, charge -2; SMILES NC(=O)C1=CN([C@@H]2O[C@H](COP(=O)([O-])OP(=O)([O-])OC[C@H]3O[C@@H](n4cnc5c(N)ncnc54)[C@H](O)[C@@H]3O)[C@@H](O)[C@H]2O)C=CC1
- H(+) [hydron]: CHEBI:15378; formula H, charge 1; SMILES [H+]
Reaction SMILES (left to right): [1*][C@@H](O)C(=O)[O-].NC(=O)C1=CC=C[N+]([C@@H]2O[C@H](COP(=O)([O-])OP(=O)([O-])OC[C@H]3O[C@@H](N4C=NC5=C4N=CN=C5N)[C@H](O)[C@@H]3O)[C@@H](O)[C@H]2O)=C1>>[1*]C(=O)C(=O)[O-].NC(=O)C1=CN([C@@H]2O[C@H](COP(=O)([O-])OP(=O)([O-])OC[C@H]3O[C@@H](N4C=NC5=C4N=CN=C5N)[C@H](O)[C@@H]3O)[C@@H](O)[C@H]2O)C=CC1.[H+]
Status: approved, chemically balanced.
Gene Ontology function: GO:0140175 (2R)-2-hydroxyacid dehydrogenase (NAD+) activity
Cross-references: MetaCyc RXN-14183
Specific form of: a (2R)-2-hydroxycarboxylate + A = a 2-oxocarboxylate + AH2 (RHEA:23664)
General form of 9 reaction(s):
- (2R)-hydroxy-4-methylpentanoate + NAD(+) = 4-methyl-2-oxopentanoate + NADH + H(+) (RHEA:10052)
- (2R)-2-hydroxy-3-(4-hydroxyphenyl)propanoate + NAD(+) = 3-(4-hydroxyphenyl)pyruvate + NADH + H(+) (RHEA:10780)
- (R)-lactate + NAD(+) = pyruvate + NADH + H(+) (RHEA:16369)
- (R)-3-phenyllactate + NAD(+) = 3-phenylpyruvate + NADH + H(+) (RHEA:38351)
- (R)-mandelate + NAD(+) = phenylglyoxylate + NADH + H(+) (RHEA:43112)
- (2R)-3-(3,4-dihydroxyphenyl)lactate + NAD(+) = 3-(3,4-dihydroxyphenyl)pyruvate + NADH + H(+) (RHEA:57408)
- (2R)-2-hydroxy-4-(methylsulfanyl)butanoate + NAD(+) = 4-methylsulfanyl-2-oxobutanoate + NADH + H(+) (RHEA:70327)
- (R)-2-hydroxy-3-methylbutanoate + NAD(+) = 3-methyl-2-oxobutanoate + NADH + H(+) (RHEA:86067)
- (2R)-hydroxyhexanoate + NAD(+) = 2-oxohexanoate + NADH + H(+) (RHEA:86071)

Enzymes curated in Swiss-Prot (3 proteins, 3 organisms):
- Clostridioides difficile (Peptoclostridium difficile): ldhA, D-2-hydroxyacid dehydrogenase (NAD(+)) (Q5U922; physiological direction right-to-left; experimental; PMID:16957230)
- Enterococcus faecium (Streptococcus faecium): vanH, D-specific alpha-keto acid dehydrogenase (Q05709; physiological direction right-to-left; experimental; PMID:1931965, PMID:9605319)
- Lacticaseibacillus paracasei (Lactobacillus paracasei): D-2-hydroxyacid dehydrogenase (NAD+) (P17584; experimental)

Literature: PMID:11120357
